The DUF2637 (DUF2637) Family (TC 9.B.383)

Transporter Classification Database family. Class 9: Incompletely Characterized Transport Systems; subclass 9.B: Putative transport proteins.

The DUF2637 (DUF2637) Family

Proteins of the DUF2637 family are usually between 300 and 500 aas and have 4 N-terminal TMSs. They include SpdA (TC# 8.A.104.1.7) and SpdB (TC# 9.B.106.1.3) of Actinobacteria, which however, are very divergent in sequence from each other. The 4 N-terminal TMS domain is characteristic of all of these proteins.